Reaction: Anthranilate + 1-Pyrroline <=> Peganine
KEGG reaction R08477

Equation:
Anthranilate + 1-Pyrroline <=> Peganine

Compounds:
  Anthranilate (C00108, C7H7NO2)
  Peganine (C10733, C11H12N2O)
  1-Pyrroline (C15668, C4H7N)

Substrate-product pairs:
  Anthranilate / Peganine (RC02154)
  Peganine / 1-Pyrroline (RC02255)

Pathways:
  Biosynthesis of various alkaloids (map00996)

Comment:
  multi-step reaction
  incomplete reaction
